A biochemical reaction

Equation:
[Acetyl-CoA carboxylase] phosphate + H2O <=> [Acetyl-CoA carboxylase] + Orthophosphate

Compounds:
H2O (C00001, H2O)
Orthophosphate (C00009, H3PO4)
[Acetyl-CoA carboxylase] (C01139, C4H6N2O3R2)
[Acetyl-CoA carboxylase] phosphate (C01247, C4H7N2O6PR2)

Substrate-product pairs:
[Acetyl-CoA carboxylase] / [Acetyl-CoA carboxylase] phosphate (RC00017)

The reaction described above: [acetyl-CoA carboxylase] phosphate phosphohydrolase
KEGG reaction R03273

Enzymes:
[acetyl-CoA carboxylase]-phosphatase (EC 3.1.3.44)

Cross-references:
RHEA: 17128
